Caption: Biosynthetic pathway for coenzyme B.
Paper: Identification of Enzymes Homologous to Isocitrate Dehydrogenase That Are Involved in Coenzyme B and Leucine  Biosynthesis in Methanoarchaea. David M. Howell, et al. J Bacteriol. 2000 Sep;182(17):5013-5016. PMC111387, F1
Pathway figure: Biosynthetic pathway for coenzyme B
